A mathematical model

Component membrane
  values: V = -49.541 millivolt, R = 8314.47 joule per kilomole kelvin, T = 310 kelvin, F = 96485.3 coulomb per mole, Cm = 5.5e-05 microF
  d(V)/dtime = (-(i_Na + i_Ca_T + i_Ca_L + i_K + i_f + i_B + i_NaK + i_NaCa + i_Ca_P)) / Cm
Component sodium_current
  values: P_Na = 0.00344 mul per second
  i_Na = P_Na * m^3 * h1 * h2 * Na_c * V * F^2 / (R * T) * (exp((V - E_Na) * F / (R * T)) - 1) / (exp(V * F / (R * T)) - 1)
Component sodium_current_m_gate
  values: m = 0.250113
  alpha_m = (-824) * (V + 51.9) / (exp((V + 51.9) / (-8.9)) - 1)
  beta_m = 32960 * exp((V + 51.9) / (-8.9))
  m_infinity = alpha_m / (alpha_m + beta_m)
  tau_m = 1 / (alpha_m + beta_m) + 1.5e-05
  d(m)/dtime = (m_infinity - m) / tau_m
Component sodium_current_h_gate
  values: h1 = 0.0013869, h2 = 0.00206546
  alpha_h1 = 165 * exp((V + 101.3) / (-12.6))
  beta_h1 = 12360 / (320 * exp((V + 101.3) / (-12.6)) + 1)
  h1_infinity = alpha_h1 / (alpha_h1 + beta_h1)
  tau_h1 = 1 / (alpha_h1 + beta_h1)
  h2_infinity = h1_infinity
  tau_h2 = 20 * tau_h1
  d(h1)/dtime = (h1_infinity - h1) / tau_h1
  d(h2)/dtime = (h2_infinity - h2) / tau_h2
Component L_type_Ca_channel
  values: g_Ca_L = 0.02115 microS, E_Ca_L = 46.4 millivolt
  i_Ca_L = g_Ca_L * (f_L * d_L + 0.095 * d_L_infinity) * (V - E_Ca_L)
  Open_Prob = f_L * d_L + 0.095 * d_L_infinity
  Driving_term_ohmic = V - E_Ca_L
Component L_type_Ca_channel_d_gate
  values: d_L = 0.00257277
  alpha_d_L = (-28.39) * (V + 35) / (exp((V + 35) / (-2.5)) - 1) + (-84.9) * V / (exp((-0.208) * V) - 1)
  beta_d_L = 11.43 * (V - 5) / (exp(0.4 * (V - 5)) - 1)
  tau_d_L = 1 / (alpha_d_L + beta_d_L)
  d_L_infinity = 1 / (1 + exp((V + 14.1) / (-6)))
  d(d_L)/dtime = (d_L_infinity - d_L) / tau_d_L
Component L_type_Ca_channel_f_gate
  values: f_L = 0.98651
  alpha_f_L = 3.75 * (V + 28) / (exp((V + 28) / 4) - 1)
  beta_f_L = 30 / (1 + exp((V + 28) / (-4)))
  tau_f_L = 1 / (alpha_f_L + beta_f_L)
  f_L_infinity = 1 / (1 + exp((V + 30) / 5))
  d(f_L)/dtime = (f_L_infinity - f_L) / tau_f_L
Component T_type_Ca_channel
  values: g_Ca_T = 0.02521 microS, E_Ca_T = 45 millivolt
  i_Ca_T = g_Ca_T * d_T * f_T * (V - E_Ca_T)
Component T_type_Ca_channel_d_gate
  values: d_T = 0.0201211
  alpha_d_T = 1068 * exp((V + 26.3) / 30)
  beta_d_T = 1068 * exp((V + 26.3) / (-30))
  tau_d_T = 1 / (alpha_d_T + beta_d_T)
  d_T_infinity = 1 / (1 + exp((V + 26.3) / (-6)))
  d(d_T)/dtime = (d_T_infinity - d_T) / tau_d_T
Component T_type_Ca_channel_f_gate
  values: f_T = 0.194511
  alpha_f_T = 15.3 * exp((V + 61.7) / (-83.3))
  beta_f_T = 15 * exp((V + 61.7) / 15.38)
  tau_f_T = 1 / (alpha_f_T + beta_f_T)
  f_T_infinity = 1 / (1 + exp((V + 61.7) / 5.6))
  d(f_T)/dtime = (f_T_infinity - f_T) / tau_f_T
Component delayed_rectifying_potassium_current
  g_K = 0.00693 * (K_b / 1)^0.59
  i_K = g_K * P_a * P_i * (V - E_K)
Component delayed_rectifying_potassium_current_P_a_gate
  values: P_a = 0.0230228
  P_a_infinity = 1 / (1 + exp((V + 5.1) / (-7.4)))
  tau_P_a = 1 / (17 * exp(0.0398 * V) + 2.11 * exp((-0.051) * V))
  d(P_a)/dtime = (P_a_infinity - P_a) / tau_P_a
Component delayed_rectifying_potassium_current_P_i_gate
  values: P_i = 0.377773
  alpha_P_i = 100 * exp((-0.0183) * V)
  beta_P_i = 656 * exp(0.00942 * V)
  d(P_i)/dtime = alpha_P_i * (1 - P_i) - beta_P_i * P_i
Component linear_background_current
  values: g_B_Na = 0.00016 microS, g_B_Ca = 3.64e-05 microS, g_B_K = 6.94e-05 microS
  i_B_Na = g_B_Na * (V - E_Na)
  i_B_Ca = g_B_Ca * (V - E_Ca)
  i_B_K = g_B_K * (V - E_K)
  i_B = i_B_Na + i_B_Ca + i_B_K
Component hyperpolarisation_activated_current
  values: g_f_Na = 0.0067478 microS, g_f_K = 0.0128821 microS
  i_f_Na = g_f_Na * y^2 * (V - 75)
  i_f_K = g_f_K * y^2 * (V + 85)
  i_f = i_f_Na + i_f_K
Component hyperpolarisation_activated_current_y_gate
  values: y = 0.0922778
  y_infinity = 1 / (1 + exp((V + 72.2) / 9))
  tau_y = 1 / (1.6483 * exp((V + 54.06) / (-24.33)) + 14.0106 / (0.7 + exp((V + 60) / (-5.5))))
  d(y)/dtime = (y_infinity - y) / tau_y
Component sodium_potassium_pump
  values: K_m_Na = 5.46 millimolar, K_m_K = 0.621 millimolar, i_NaK_max = 0.2192 nanoA
  i_NaK = i_NaK_max * (Na_i / (K_m_Na + Na_i))^3 * (K_c / (K_m_K + K_c))^2 * 1.6 / (1.5 + exp((V + 60) / (-40)))
Component calcium_pump_current
  values: i_Ca_P_max = 0.02869 nanoA
  i_Ca_P = i_Ca_P_max * Ca_i / (Ca_i + 0.0004)
Component sodium_calcium_pump
  values: K_NaCa = 1.248e-05 nanoA, d_NaCa = 0.0001, gamma = 0.5
  i_NaCa = K_NaCa * (Na_i^3 * Ca_c * exp(0.03743 * V * gamma) - Na_c^3 * Ca_i * exp(0.03743 * V * (gamma - 1))) / (1 + d_NaCa * (Ca_i * Na_c^3 + Ca_c * Na_i^3))
Component intracellular_concentrations_and_buffer_equations
  values: Na_i = 9.70162 millimolar, Ca_i = 0.000378702 millimolar, K_i = 140.735 millimolar, Ca_Calmod = 0.141168, Ca_Trop = 0.073314, Ca_Mg_Trop = 0.761855, Mg_Mg_Trop = 0.209705, Mg_i = 2.5 millimolar
  V_i = 0.465 * Vol
  phi_C = 129000 * Ca_i * (1 - Ca_Calmod) - 307 * Ca_Calmod
  d(Ca_Calmod)/dtime = phi_C
  phi_TC = 50500 * Ca_i * (1 - Ca_Trop) - 252 * Ca_Trop
  d(Ca_Trop)/dtime = phi_TC
  phi_TMgC = 129000 * Ca_i * (1 - (Ca_Mg_Trop + Mg_Mg_Trop)) - 4.25 * Ca_Mg_Trop
  d(Ca_Mg_Trop)/dtime = phi_TMgC
  phi_TMgM = 1290 * Mg_i * (1 - (Ca_Mg_Trop + Mg_Mg_Trop)) - 429 * Mg_Mg_Trop
  d(Mg_Mg_Trop)/dtime = phi_TMgM
  F_C = 0.09 * phi_C
  F_TC = 0.031 * phi_TC
  F_TMgC = 0.062 * phi_TMgC
  phi_B = F_C + F_TC + F_TMgC
  d(Na_i)/dtime = (-(3 * i_NaK + 3 * i_NaCa + i_B_Na + i_f_Na + i_Na)) / (F * V_i)
  d(K_i)/dtime = (2 * i_NaK - (i_K + i_f_K + i_B_K)) / (F * V_i)
  d(Ca_i)/dtime = (2 * i_NaCa + i_rel - (i_Ca_L + i_Ca_T + i_Ca_P + i_B_Ca + i_up)) / (2 * V_i * F) - phi_B
Component cleft_space_equations
  values: Na_c = 139.999 millimolar, Ca_c = 2.00474 millimolar, K_c = 5.38901 millimolar, K_b = 5.4 millimolar, Na_b = 140 millimolar, Ca_b = 2 millimolar, Vol = 3.497e-06 microLitre, tau_p = 0.01 second
  V_c = 0.136 * Vol
  d(Na_c)/dtime = (Na_b - Na_c) / tau_p + (i_Na + 3 * i_NaCa + 3 * i_NaK + i_B_Na + i_f_Na) / (F * V_c)
  d(K_c)/dtime = (K_b - K_c) / tau_p + ((-2) * i_NaK + i_K + i_B_K + i_f_K) / (F * V_c)
  d(Ca_c)/dtime = (Ca_b - Ca_c) / tau_p + ((-2) * i_NaCa + i_Ca_L + i_Ca_T + i_Ca_P + i_B_Ca) / (2 * F * V_c)
Component SR_Ca_uptake_and_release
  values: Ca_up = 16.9531 millimolar, Ca_rel = 16.8502 millimolar, alpha_up = 0.08 nanoA, beta_up = 0.072 nanoA, alpha_rel = 0.5 nanoA per millimolar, k_cyca = 5e-05 millimolar, k_xcs = 0.9, k_SRCa = 22 millimolar, k_rel = 0.004 millimolar, Ca_Calse = 0.952873, F1 = 0.113325, F2 = 0.000759421, F3 = 0.885915
  V_up = 0.01166 * V_i
  V_rel = 0.001296 * V_i
  r_act = 240 * exp((V - 40) * 0.08) + 240 * (Ca_i / (Ca_i + k_rel))^4
  r_inact = 40 + 240 * (Ca_i / (Ca_i + k_rel))^4
  phi_Calse = 770 * Ca_rel * (1 - Ca_Calse) - 641 * Ca_Calse
  d(Ca_Calse)/dtime = phi_Calse
  d(F1)/dtime = 0.96 * F3 - r_act * F1
  d(F2)/dtime = r_act * F1 - r_inact * F2
  d(F3)/dtime = r_inact * F2 - 0.96 * F3
  K1 = k_cyca * k_xcs / k_SRCa
  K2 = Ca_i + Ca_up * K1 + k_cyca * k_xcs + k_cyca
  i_up = (alpha_up * Ca_i - beta_up * Ca_up * K1) / K2
  i_rel = alpha_rel * (F2 / (F2 + 0.25))^2 * Ca_rel
  i_tr = (Ca_up - Ca_rel) * 2 * F * V_up / 0.06418
  d(Ca_up)/dtime = (i_up - i_tr) / (2 * V_up * F)
  d(Ca_rel)/dtime = (i_tr - i_rel) / (2 * V_rel * F) - 11.48 * phi_Calse
Component reversal_potentials
  E_Na = R * T / F * ln(Na_c / Na_i)
  E_K = R * T / F * ln(K_c / K_i)
  E_Ca = 0.5 * R * T / F * ln(Ca_c / Ca_i)

This is A Mathematical Model Of A Rabbit Sinoatrial Node Cell, 1994 (CellML model, repository CardiacModelling/ical-model-review).

Publication: PMID 8166247

This version of the model has been curated by Penny Noble and is known to run in COR and PCEnv to replicate the published results. Units have been checked and they are balanced.
ABSTRACT: A mathematical model for the electrophysiological responses of a rabbit sinoatrial node cell that is based on whole cell recordings from enzymatically isolated single pacemaker cells at 37 degrees C has been developed. The ion channels, Na(+)-K+ and Ca2+ pumps, and Na(+)-Ca2+ exchanger in the surface membrane (sarcolemma) are described using equations for these known currents in mammalian pacemaker cells. The extracellular environment is treated as a diffusion-limited space, and the myoplasm contains Ca(2+)-binding proteins (calmodulin and troponin). Original features of this model include 1) new equations for the hyperpolarization-activated inward current, 2) assessment of the role of the transient-type Ca2+ current during pacemaker depolarization, 3) inclusion of an Na+ current based on recent experimental data, and 4) demonstration of the possible influence of pump and exchanger currents and background currents on the pacemaker rate. This model provides acceptable fits to voltage-clamp and action potential data and can be used to seek biophysically based explanations of the electrophysiological activity in the rabbit sinoatrial node cell.
The original paper reference is cited below:
A mathematical model of a rabbit sinoatrial node cell, S.S. Demir, J.W. Clark, C.R. Murphey and W.R. Giles, 1994, American Journal of Physiology, 266, C832-C852. PubMed ID: 8166247